Complex: Lysophosphatidic acid receptor 2
Species: Homo sapiens
Database: CORUM
Description: G protein coupled receptors (GPCRs) form homo- and hetero-dimers or -oligomers, which are functionally important. Lysophosphatidic acid (LPA) and sphingosine-1-phosphate (S1P) are bioactive lysophopholipids involved in diverse biological processes. The study examined homo- and hetero-dimerization among three major LPA receptors (LPA(1-3)), three major S1P receptors (S1P(1-3)), as well as OGR1 and GPR4. LPA receptors form homo- and hetero-dimers within the LPA receptor subgroup and hetero-dimers with other receptors (S1P(1-3) and GPR4) (PMID: 17023202).
Synonyms: LPAR2 homodimer
Functions: G protein-coupled receptor signaling pathway; lysophosphatidic acid receptor activity
Cell line: HEK293 cells
Purification: beta galactosidase complementation
Reference: PMID 17023202

Subunits (1):
- LPAR2 (lysophosphatidic acid receptor 2): Lysophosphatidic acid receptor 2; 2 copies
